Organism: Homo sapiens

Ligands in cell-cell communication lists:
- CLDN19 (Claudin-19): listed by CellCall (via LIANA), Cellinker (via LIANA), NicheNet v2
- CD44 (CD44 antigen): listed by Cellinker (via LIANA), NicheNet v2
- EPCAM (Epithelial cell adhesion molecule): listed by Cellinker (via LIANA), NicheNet v2
- TJP1 (Tight junction protein 1): listed by Cellinker (via LIANA)
- TJP2 (Tight junction protein 2): listed by Cellinker (via LIANA)
- TJP3 (Tight junction protein ZO-3): listed by Cellinker (via LIANA)

Receptor: CLDN7
Protein name: Claudin-7